Caption: A GC-oocyte communication pathway postulated to promote oocyte viability in postpubertal ovaries after the first ovulation. According to this model, oocytes before puberty only express NTRK2.T1 receptors; they might, however, express KISS1R. BDNF and kisspeptin (Kp) production by GCs is increased by the preovulatory surge of gonadotropins; each ligand then binds to its respective receptor expressed in oocytes (NTKR2.T1 and KISS1R, respectively) to induce the formation of full-length catalytically active NTRK2 receptors (NTKR2.FL) in oocytes. Upon ligand-dependent activation NTRK2 receptors set in motion a PI3K-AKT-mediated survival pathway that maintains oocyte viability and ensures recurrent follicular development. In the absence of NTRK2.FL this does not occur, oocytes die and follicles disintegrate surrounded by an abnormal expanded interstitial tissue composed of steroidogenically active, luteal-like cells.
Paper: Loss of Ntrk2/Kiss1r Signaling in Oocytes Causes Premature Ovarian Failure. Mauricio D. Dorfman, et al. Endocrinology. 2014 Aug;155(8):3098-3111. PMC4097998, Figure 8
Pathway figure: A GC-oocyte communication pathway postulated to promote oocyte viability in postpubertal ovaries after the first ovulation
